Regulon: IscR regulon
Organism: Psychromonas sp. CNPT3
Source: RegPrecise 3
Regulator type: Transcription factor
Regulation mode: activator (repressor)
Size: 9 genes in 2 operons
Method: comparative genomics reconstruction; positions are relative to the first gene's start codon
Biological process: Iron-sulfur cluster biogenesis
Effector: Iron-sulfur cluster redox state
Regulator family: Rrf2
Regulator locus tag: PCNPT3_05479
Regulog: IscR - Psychromonadaceae/Aeromonadales

Regulated operons:
- iscR-iscS-iscU-iscA-hscB-hscA-fdx-yfhJ. Site: TTAGTTGACTAATTTAGTAGGGTAT at -99 (score 6.9). Genes: iscR (PCNPT3_05479): Iron-sulfur cluster regulator IscR; iscS (PCNPT3_05484): Cysteine desulfurase (EC 2.8.1.7), IscS subfamily; iscU (PCNPT3_05489): Iron-sulfur cluster assembly scaffold protein IscU; iscA (PCNPT3_05494): Iron binding protein IscA for iron-sulfur cluster assembly; hscB (PCNPT3_05499): Chaperone protein HscB; hscA (PCNPT3_05504): Chaperone protein HscA; fdx (PCNPT3_05509): ferredoxin, 2Fe-2S type, ISC system; yfhJ (PCNPT3_05514): putative Fe-S cluster assembly protein.
- erpA. Site: ATAGTTGAACTAATTAGTCGGGTAT at -63 (score 7.1). Genes: erpA (PCNPT3_04157): ErpA, essential respiratory protein A / probable iron binding protein from the HesB_IscA_SufA family.
